DCTN6 (dynactin subunit 6)
Homo sapiens, PhosphoSitePlus regulatory sites

Protein type: Motility/polarity/chemotaxis
UniProt: O00399

Modified sites with a known effect (1):
- T186 phosphorylation: KTMKGSStPVKN___ | function: molecular association, regulation; intracellular localization | process: cell cycle regulation | protein binding: PLK1 (induced) | note: Dynactin 6 targets PLK1 to mitotic kinetochores. | PMID 23455152
